Cytochrome c oxidase subunit 1  (Cytochrome c oxidase subunit 1, MT-CO1, UniProt P00395)

Organism: Homo sapiens
EC: 1.9.3.1

Function
Cytochrome c oxidase is the component of the respiratory chain that catalyzes the reduction of oxygen to water. Subunits 1-3 form the functional core of the enzyme complex. CO I is the catalytic subunit of the enzyme. Electrons originating in cytochrome c are transferred via the copper A center of subunit 2 and heme A of subunit 1 to the bimetallic center formed by heme A3 and copper B.

Transport
Cytochrome c [Mitochondrial Matrix] + Hydrogen Ion [Mitochondrial Matrix] + Water [Mitochondrial Matrix] => Cytochrome c [Mitochondrial Matrix] + Oxygen [Mitochondrial Intermembrane Space] + Hydrogen Ion [Mitochondrial Matrix] + Hydrogen Ion [Mitochondrial Intermembrane Space]; enzyme in Mitochondrial Inner Membrane